SHPK (Homo sapiens): relations recorded in HumanCyc
The pairs below are inferred automatically from reactions and complexes. Any citations are for those, not for the pair itself.

SHPK catalyses a step that precedes the step catalysed by TALDO1 [PMID 8300619, 10869557, 11283793, 15877206, 18186520, 18331807 and 5 more].
SHPK controls consumption of sedoheptulose [PMID 18186520, 18775706, 22682222].
SHPK controls production of sedoheptulose 7-phosphate(2-) [PMID 18186520, 18775706].